Kat2a: innate immunity interactions
Curated in InnateDB. Organism: Mus musculus.

Kat2a physically associates with Alpl promoter (physical association; Alpl DNA). chromatin immunoprecipitation assay, fibroblast, embryonic fibroblast cell line, PMID 22270475